Operon: uvrA
Species: Escherichia coli K-12 MG1655
Database: RegulonDB 14.5
Location: 4271049-4273871, reverse strand
Promoter sequences: the transcription start is the capital letter

Genes in order:
1. uvrA (b4058): UvrABC excision nuclease subunit A

Transcription units:
- uvrA, from promoter uvrAp (sigma70), start -65 from uvrA, sequence cactccgggtaatgcattccaatactgtatattcattcaggtcaatttgtgtcataattaAccgtttgtgatcgccggtag; repressed by ArcA-phosphorylated, LexA; ends at a mapped terminator. Unrated evidence, PMID 6780917, 36142827.
